Candidate Homo sapiens genes, from OCR of the figure and alias matching: TIGAR, F2, GAPDH, ENO1

Caption: Glucose metabolism in cancer cells. Glycolysis is a series of metabolic processes, driven by nine specific enzymes, by which one mole of glucose is catabolized to two moles of pyruvate, two moles of NADH with a net gain of two ATP. As indicated, several intermediates can fuel the Pentose Phosphate Pathway or lead to amino acid production. Accumulation of those intermediates is favored by the rate-limiting activity of PKM2. In cancer cells, pyruvate is further converted into lactate, thereby generating NAD+ from NADH. Pyruvate can be imported in the mitochondrial matrix to feed the TCA cycle. This step is controlled by Pyruvate Dehydrogenase Kinase (PDK) which can inactivate Pyruvate Dehydrogenase (PDH), therefore limiting the pyruvate conversion into acetyl-CoA and the further feeding of the TCA cycle. • Transporters: Glut: Glucose transporter; MCT: monocarboxylate transporter. • Glycolytic intermediates: G6P: Glucose-6-phosphate, F6P: fructose-6-phosphate; F1,6BP: fructose-1,6-bisphosphate; F2,6BP: fructose-2,6-bisphosphate; DHAP: dihydroxyacetone phosphate; GA3P: Glyceraldehyde-3-phosphate; 1,3-BPG: 1,3-bisphosphoglycerate; 3-PGA: 3-phosphoglycerate; 2-PG: 2-phosphoglycerate; PEP: phosphoenolpyruvate; • Enzymes: HK: hexokinase; PGI: phosphoglucoisomerase; PFK: Phosphofructokinase; TPI: triose phosphate isomerase; GAPDH: Glyceraldehyde 3-phosphate dehydrogenase; PGK: phosphoglycerate kinase; PGAM: phosphoglycerate mutase; ENO1: enolase 1; PK: pyruvate kinase; LDH: lactate dehydrogenase. • Chemical inhibitors are indicated in bold; 2DG: 2-Deoxy-Glucose; LND: Lonidamine; 3BrPA: 3-Bromopyruvate, KA: Koningic Acid; TLN-232 is a synthetic cyclic heptapeptide which targets PK; DCA: Dichloroacetate
Paper: Cancer metabolism: current perspectives and future directions. C Muñoz-Pinedo, et al. Cell Death Dis. 2012 Jan;3(1):e248. PMC3270265, F3
Pathway figure: Glucose metabolism in cancer cells
